Pathway figure: Novel Concepts in Systemic Sclerosis Pathogenesis: Role for miRNAs
Paper: Novel Concepts in Systemic Sclerosis Pathogenesis: Role for miRNAs. Iulia Szabo, et al. Biomedicines. 2021 Oct;9(10):1471. PMC8533248, F2
Possible Homo sapiens genes, matched automatically to the figure's text: LRP6, LRP5, IL13RA1, JAK1, CTNNB1, KLF4, SMAD4, SMAD3, SMAD2, SMAD7, COL1A1, COL3A1, MMP1, TAB1, MTOR
Possible Mus musculus genes, matched automatically to the figure's text: Dkk1, Lrp6, Lrp5, Jak1, Ctnnb1, Klf4, Il4ra, Smad4, Smad3, Smad2, Smad7, Col1a1, Col3a1, Tab1, Mtor

Caption: TGF-β1, the main regulator of fibrosis, plays a central role in SSc pathogenesis. SMAD and non-SMAD TGF-β signaling pathways lead to transcription of fibrosis-related genes responsible for fibroblast proliferation, myofibroblast differentiation, and extracellular matrix deposition. Upregulation (red squares) or downregulation (blue squares) of diverse miRNAs interfere with these mechanisms and promote tissue fibrosis. KLF4: Kruppel-like factor 4; MMP1: matrix metalloproteinase 1; sFRP-1: secreted frizzled-related protein-1; DKK-1: Dickkopf-1; LRP 5/6: lipoprotein receptor-related proteins (LRP) 5 and 6; COL1A1: collagen type 1 alpha 1 chain; COL3A1: collagen type 3 alpha 1 chain; TAB1: transforming growth factor beta activated protein kinase 1; TGFR1: transforming growth factor beta receptor 1; TGFR2: transforming growth factor beta receptor 2; Wnt: Wnt signaling pathway; alpha-SMA: alpha-smooth muscle actin; CTGF: connective tissue growth factor; TIMPs: tissue inhibitors of metalloproteinases; IL-13R alpha 1: interleukin-13 receptor alpha 1; IL-4R alpha: interleukin-4 receptor alpha; STAT6: signal transducer and activator of transcription 6.
